Organism: Prochlorococcus marinus (strain SARG / CCMP1375 / SS120)

Sub-pathway: sulfite from sulfate
Step 2 of 3: Adenylyl-sulfate kinase, gene cysC (Pro_0190), UniProt Q7VE24, EC 2.7.1.25
  adenosine 5'-phosphosulfate + ATP = 3'-phosphoadenylyl sulfate + ADP + H(+) [RHEA:24152]
  Function: Catalyzes the synthesis of activated sulfate.
  Evidence for the pathway: by sequence model

Pathway: hydrogen sulfide biosynthesis (sulfur metabolism) in Prochlorococcus marinus (strain SARG / CCMP1375 / SS120).
